Compound: 3-Bromo-tyrosine
KEGG compound C17079
Also called: 3-Bromotyrosine

Properties
Formula: C9H10BrNO3
Exact mass: 258.9844
Mol weight: 260.0846

Cross-references
CAS: 54788-30-6
PubChem: 96023556
ChEBI: 80911
NIKKAJI: J678.997H
